Pathway: L-tryptophan biosynthesis
Organism: Streptococcus pneumoniae serotype 19F (strain G54)

Class: Amino-acid biosynthesis

Sub-pathway: L-tryptophan from chorismate
Step 2 of 5: Anthranilate phosphoribosyltransferase, gene trpD (SPG_1711), UniProt B5E7M6, EC 2.4.2.18
  N-(5-phospho-beta-D-ribosyl)anthranilate + diphosphate = 5-phospho-alpha-D-ribose 1-diphosphate + anthranilate [RHEA:11768]
  Cofactors: Mg(2+)
  Function: Catalyzes the transfer of the phosphoribosyl group of 5-phosphorylribose-1-pyrophosphate (PRPP) to anthranilate to yield N-(5'-phosphoribosyl)-anthranilate (PRA).
  Evidence for the pathway: by sequence model
Step 3 of 5: N-(5'-phosphoribosyl)anthranilate isomerase, gene trpF (SPG_1709), UniProt B5E7M4, EC 5.3.1.24
  N-(5-phospho-beta-D-ribosyl)anthranilate = 1-(2-carboxyphenylamino)-1-deoxy-D-ribulose 5-phosphate [RHEA:21540]
  Evidence for the pathway: by sequence model
Step 4 of 5: Indole-3-glycerol phosphate synthase, gene trpC (SPG_1710), UniProt B5E7M5, EC 4.1.1.48
  1-(2-carboxyphenylamino)-1-deoxy-D-ribulose 5-phosphate + H(+) = (1S,2R)-1-C-(indol-3-yl)glycerol 3-phosphate + CO2 + H2O [RHEA:23476]
  Evidence for the pathway: by sequence model
Step 5 of 5: Tryptophan synthase alpha chain, gene trpA (SPG_1707), UniProt B5E7M2, EC 4.2.1.20
  (1S,2R)-1-C-(indol-3-yl)glycerol 3-phosphate + L-serine = D-glyceraldehyde 3-phosphate + L-tryptophan + H2O [RHEA:10532]
  Evidence for the pathway: by sequence model
Step 5 of 5: Tryptophan synthase beta chain, gene trpB (SPG_1708), UniProt B5E7M3, EC 4.2.1.20
  (1S,2R)-1-C-(indol-3-yl)glycerol 3-phosphate + L-serine = D-glyceraldehyde 3-phosphate + L-tryptophan + H2O [RHEA:10532]
  Cofactors: pyridoxal 5'-phosphate
  Function: The beta subunit is responsible for the synthesis of L-tryptophan from indole and L-serine.
  Evidence for the pathway: by sequence model
